CMP phosphorylation

Organisms with evidence: Homo sapiens, Arabidopsis thaliana, Escherichia coli str. K-12 substr. MG1655, Mycoplasmoides pneumoniae M129, Saccharomyces cerevisiae
Source: MetaCyc

Reaction steps:
1. ATP + CMP <=> ADP + CDP (EC 2.7.4.14, 2.7.4.25; RXN-11832)
   enzyme: CMP kinase [Homo sapiens], encoded by CMPK1 (P30085)
   enzyme: cytidine monophosphate kinase [Arabidopsis thaliana], encoded by PYR6 (At5g26667)
   enzyme: CMP kinase [Escherichia coli], encoded by cmk (b0910); cofactors: Mg2+; located in cytosol
   enzyme: CMP kinase [Mycoplasma pneumoniae], encoded by cmk (MPN_476)
   enzyme: CMP kinase [Saccharomyces cerevisiae], encoded by URA6 (YKL024C); located in cytosol, nuclear lumen
2. ATP + CDP => ADP + CTP (EC 2.7.4.6; CDPKIN-RXN)
   enzyme: CDP kinase [Escherichia coli], encoded by ndk (b2518), adk (b0474); located in cytosol
   enzyme: CDP kinase [Saccharomyces cerevisiae], encoded by YNK1 (YKL067W)
   enzyme: CDP kinase [Arabidopsis thaliana], encoded by NDPK1 (At4g09320)
   enzyme: CDP kinase [Homo sapiens], encoded by NME1 (P15531) + NME2 (P22392)

Genes (10): CMPK1, PYR6, cmk, URA6, ndk, YNK1, adk, NDPK1, NME1, NME2

Identifier: PWY-7205
Pathway class: Pyrimidine Nucleotide Salvage
Part of: superpathway of pyrimidine ribonucleosides salvage
Linked pathways: CMP -> pyrimidine ribonucleosides salvage I
Expected taxonomic range: Eukaryota; Bacteria; Archaea
